Foxh1 (forkhead box H1)
Mus musculus, TRRUST v2

Content: regulatory links found by sentence-based text mining and checked by hand

Activated targets (2):
- Gsc (goosecoid homeobox): PMID 9702197
- Mef2c (myocyte enhancer factor 2C): PMID 15363409

Targets reported both ways (1):
- Mixl1 (Mix paired-like homeobox): PMID 15982639, 17568773

Targets, direction not stated (2):
- Nodal (nodal growth differentiation factor): PMID 12642485
- Smad2 (SMAD family member 2): PMID 9288972
